Reaction: S-adenosyl-L-homocysteine + Precorrin 6A + 3 H(+) + acetate = S-adenosyl-L-methionine + precorrin-5 + H2O
Mass and charge balanced.

The same reaction in each source database:
- ModelSEED: H2O + S-Adenosyl-L-methionine + Precorrin 5 = S-Adenosyl-homocysteine + Acetate + 2 H+ + Precorrin 6A

Names: R05219; CobF; S-adenosyl-L-methionine:precorrin-5 C1-methyltransferase (deacetylating); precorrin-6A synthase (deacetylating); precorrin-6X synthase (deacetylating)
EC numbers: 2.1.1.152 (precorrin-6A synthase (deacetylating))
Source identifiers: ModelSEED rxn03534
MetaNetX MNXR197751
